Category: Protein kinase N (PKN) family
Organism: Homo sapiens
Source: scConnect, family

Members (3):
1. PKN1, PKN2, PKN3